Reactions and enzymes of one metabolic pathway
-  (EC 4.2.1): 2-chloroacrylate + H2O = 2-chloro-2-hydroxypropanoate
   note: natural substrates
   ids: MetaCyc RXN-15141
- no enzyme assigned: 2-chloro-2-hydroxypropanoate = pyruvate + chloride + H+
   note: natural substrates
   ids: MetaCyc RXN-15142
Gene names in square brackets are Swiss-Prot proteins with that EC number.

Pathway: 2-chloroacrylate degradation II (MetaCyc pathway; reactions matched in BKMS-react)